ywbI regulon
Bacillus subtilis subsp. subtilis str. 168, Abasy Atlas

Regulator gene: BSU38310, transcriptional regulator (LysR family, cidAB expression)

Activated targets (2):
- cidA (BSU38320), metabolic regulator of murein hydrolases: weak evidence
- ywbG (BSU38330), metabolic regulator controlling activity of murein hydrolases: weak evidence
